ERf receptors integrate canonical and non‐canonical signaling pathways
ERECTA‐family receptor kinases: versatile regulators of plant developmental signaling. Pengfei Bai, et al. Plant J. 2026 Mar 18;125(6). PMC12997019, F3

ERf receptors integrate canonical and non‐canonical signaling pathways. Schematic representation of ERf signaling pathways.(a) Stomatal development. The ERf receptors (ERECTA, ERL1, ERL2) form complexes with the receptor‐like protein (RLP) TOO MANY MOUTHS (TMM) and SERK co‐receptors, which are essential for the specific recognition of both the inhibitory EPF1/2 peptides and the stimulatory EPFL9/Stomagen peptide. Ligand perception triggers heterodimerization with BAK1, displacing BKI1, then recruiting U‐box E3 ligases PUB30/31, which ubiquitinate the receptor to promote internalization and degradation. The activated receptor complex also recruits receptor‐like cytoplasmic kinases (RLCKs) such as BSK1, which bridge the signal to the conserved mitogen‐activated protein kinase (MAPK) cascade MAPKKK (YODA)‐MAPKK (MKK4/5)‐MAPK (MPK3/6), leading to phosphorylation‐dependent degradation of the bHLH transcription factor pairs (SPCH and SCRM) to enforce stomatal patterning.(b) Stem elongation and vascular development. Here, ERf receptors from the vascular region (phloem) perceive EPFL4/6 peptides secreted from the adjacent endodermis, which provide a paracrine signaling for stem elongation and vascular organization. A critical difference from the stomatal development context is that TMM is absent here.(c) Non‐canonical nuclear signaling. In root meristem cells, an ERECTA fragment containing the kinase domain is detected and translocates to the nucleus, where it interacts with SWI3B, a core subunit of the SWI/SNF chromatin‐remodeling complex. This ERECTA fragment thereby directly or indirectly modulates chromatin accessibility (e.g., H2A.Z deposition) and promotes the transcription of growth‐related genes (e.g., PRE1). BAK1, BRI1‐ASSOCIATED KINASE1; EPF/EPFL, EPIDERMAL PATTERNING FACTOR; ERf, ERECTA‐family; ERL1, ERECTA‐LIKE1; SERK, SOMATIC EMBRYOGENESIS RECEPTOR KINASE

Possible Homo sapiens genes, matched automatically to the figure's text: BAK1, ICE1, ERF, ETF1, MAPK1, MAPK3, MAPK11, MAPK12, MAPK13, MAPK14, MAPK8, MAPK9, MAPK10, LINC01994, ERVK-8, ERVK-10, ERVK-9, ERVK-21, ERVK-18, ERVK-25, ERVK-24, ERVK-19, SMARCA1
